Organism: Homo sapiens
Source: CORUM
Cell line: HEK293 cells
Purification: far western blotting; flag tag; mass spectrometry studies of complexes
Reference: PMID 33961781

Subunits (2):
- PDE6D (phosphodiesterase 6D): Retinal rod rhodopsin-sensitive cGMP 3',5'-cyclic phosphodiesterase subunit delta
- FBXL20 (F-box and leucine rich repeat protein 20): F-box/LRR-repeat protein 20

Complex: FBXL20-PDE6D complex
Phosphodiesterase-6 (PDE6) is key to both phototransduction and health of rods and cones. PDE6D was found to interact with FBXL20 (PMID: 31488544).
Functions: 3',5'-cyclic-GMP phosphodiesterase activity
Disease: Mutations in PDE6D impair the function of its cognate protein, phosphodiesterase 6D (PDE6D), in prenylated protein trafficking towards the ciliary membrane, causing the human ciliopathy Joubert Syndrome (JBTS22) and retinal degeneration in mice (PMID: 36672247).
Drugs: Dipyridamole is a PDE6 photoreceptor inhibitor (PMID: 2555675).
